MNXR117736: RXN-12753.c

Reaction: NADH (MNXM10) + H2O (WATER) = (6S)-NADHX (MNXM1964)
Mass and charge balanced.

The same reaction in each source database:
- MetaCyc RXN-12753: NADH + H2O => (S)-NADHX
- Rhea 57364: NADH + H2O = (6S)-NADHX
- ModelSEED rxn23156 (RXN-12753.c): H2O + NADH = (6S)-6-beta-Hydroxy-1,4,5,6-tetrahydronicotinamide-adenine dinucleotide
